Gut Microbial-Derived Metabolite Trimethylamine N-Oxide and Atrial Fibrillation: Relationships, Mechanisms, and Therapeutic Strategies
The Gut Microbial-Derived Metabolite Trimethylamine N-Oxide and Atrial Fibrillation: Relationships, Mechanisms, and Therapeutic Strategies. Rui Huang, et al. Clin Interv Aging. 2021;16:1975-1986. PMC8643130, F1

The metabolic pathway of TMAO and its adverse effects on the body. Created by ScienceSlides Software and Microsoft Office PowerPoint Software. High-cholinergic foods are metabolized by intestinal microbes to form TMA, most of which enter the portal system through the blood circulation and are transferred into TMAO by the FMOs in the liver. Elevated TMAO has adverse impacts on various diseases.
